Pathway figure: Novel dTDP-l-Rhamnose Synthetic Enzymes (RmlABCD) From Saccharothrix syringae CGMCC 4.1716 for One-Pot Four-Enzyme Synthesis of dTDP-l-Rhamnose
Paper: Novel dTDP-l-Rhamnose Synthetic Enzymes (RmlABCD) From Saccharothrix syringae CGMCC 4.1716 for One-Pot Four-Enzyme Synthesis of dTDP-l-Rhamnose. Shida Yang, et al. Front Microbiol. 2021;12:772839. PMC8606822, F1

Caption: Biosynthetic pathway of dTDP-l-rhamnose in bacteria and archaea.
